Organism: Homo sapiens

Steps in order:

(1) Phosphorylation
Reaction: Akt -> Akt_p {phosphorylated at 473, phosphorylated at 308}
Takes place in: cytosol
Catalysed by: protein kinase
Where:
  Akt: family of Homo sapiens AKT1, AKT3, AKT2; Caenorhabditis elegans akt-1; Drosophila melanogaster Akt
  Akt_p: family of Homo sapiens AKT1, AKT3, AKT2; Caenorhabditis elegans akt-1; Drosophila melanogaster Akt
  protein kinase: any of MAP4K3, AKT1, MAPK7, MAP2K5, ACVR1, MAP2K2, MKNK1, PDPK1, AMHR2, PAK1, GRK3, CSNK1E, TGFBR1, ACVR1B, PRKAB1, BMPR1A, PRKCQ, CDK4, MAPK10, MAPK12, PRKAA2, MAPKAPK3, IRAK1, MAPK11, RAF1, PAK5, MAPKAPK2, CDK2, PAK4, PRKAG1, PRKACB, KDR, BRAF, CDK1, TYK2, CSNK1D, PRKG1, CSNK1A1, JAK2, PRKCB, PAK6, MAP3K3, JAK3, PDGFRB, MNAT1, CCNH, FLT4, PRKAB2, GRK4, KIT, IKBKB, BTK, SYK, BMPR2, ZAP70, PRKACG, AKT3, PRKACA, MAP3K10, FGFR3, ACVRL1, PDGFRA, IKBKE, MAP2K1, PRKCH, BMPR1B, CHUK, LTK, GRK6, CSNK1G3, MET, MAP3K14, FGFR4, RIPK3, MAPK1, IKBKG, FLT1, IGF1R, PRKAR2B, PRKAR1B, PRKG2, MAP3K1, MAP2K7, MAP2K3, MAP3K12, MAP4K2, MTOR, IRAK4, RIPK2, ACVR2B, PRKAA1, PLK1, RPS6KA2, NTRK1, ARAF, WEE1, TEC, ACVR2A, MAP3K11, FYN, ALK, LCK, CAMK2D, CAMK2G, CAMK2B, PRKAR2A, TGFBR2, RIPK1, PRKCA, CDK9, CSNK1G2, CSNK1G1, INSR, MAP3K2, MAP3K8, PRKCZ, RPS6KB2, MAPK14, MAP3K7, PTK2B, PTK2, MOS, PRKCI, CSK, MAPK3, EGFR, SRC, MAP3K9, CDK7, GFRA1, MAP3K5, MAPK13, JAK1, FGFR2, ITK, CAMK2A, IRAK2, MAP3K21, GRK2, RPS6KB1, MAPKAPK5, CDC7, MAP2K4, MAPK9, MAPK8, PRKAR1A, GRK5, MAP3K13, PRKAG2, GRK7, PRKAG3, RYK, GSK3B, GSK3A, PRKCG, RPS6KA6, RPS6KA3, CDK5, CDK6, NGFR, CDK8, CDK3, FGFR1, MAP2K6, PLK3, NLK, PRKCE, PAK2, RPS6KA1, AKT2, PRKCD
Evidence (PubMed): 16303314, 15996891
Next: step 2

(2) Phosphorylation
Reaction: Bad -> Bad_p {phosphorylated at 155, phosphorylated at 136}
Takes place in: cytosol
Catalysed by: Akt_p {phosphorylated at 473, phosphorylated at 308}
Where:
  Bad: any of BAD
  Bad_p: any of BAD
Evidence (PubMed): 15996891, 15123689
Next: step 3

(3) Binding
Reaction: 14-3-3 tau + Bad_p {phosphorylated at 155, phosphorylated at 136} -> Bad:14-3-3
Takes place in: cytosol
Where:
  14-3-3 tau: any of YWHAQ
  Bad:14-3-3 = complex of Bad_p {phosphorylated at 155, phosphorylated at 136}, 14-3-3 tau
Evidence (PubMed): 15996891

Members (173): ACVR1, ACVR1B, ACVR2A, ACVR2B, ACVRL1, AKT1, AKT2, AKT3, ALK, AMHR2, ARAF, BAD, BMPR1A, BMPR1B, BMPR2, BRAF, BTK, CAMK2A, CAMK2B, CAMK2D, CAMK2G, CCNH, CDC7, CDK1, CDK2, CDK3, CDK4, CDK5, CDK6, CDK7, CDK8, CDK9, CHUK, CSK, CSNK1A1, CSNK1D, CSNK1E, CSNK1G1, CSNK1G2, CSNK1G3, EGFR, FGFR1, FGFR2, FGFR3, FGFR4, FLT1, FLT4, FYN, GFRA1, GRK2, GRK3, GRK4, GRK5, GRK6, GRK7, GSK3A, GSK3B, IGF1R, IKBKB, IKBKE, IKBKG, INSR, IRAK1, IRAK2, IRAK4, ITK, JAK1, JAK2, JAK3, KDR, KIT, LCK, LTK, MAP2K1, MAP2K2, MAP2K3, MAP2K4, MAP2K5, MAP2K6, MAP2K7, MAP3K1, MAP3K10, MAP3K11, MAP3K12, MAP3K13, MAP3K14, MAP3K2, MAP3K21, MAP3K3, MAP3K5, MAP3K7, MAP3K8, MAP3K9, MAP4K2, MAP4K3, MAPK1, MAPK10, MAPK11, MAPK12, MAPK13, MAPK14, MAPK3, MAPK7, MAPK8, MAPK9, MAPKAPK2, MAPKAPK3, MAPKAPK5, MET, MKNK1, MNAT1, MOS, MTOR, NGFR, NLK, NTRK1, PAK1, PAK2, PAK4, PAK5, PAK6, PDGFRA, PDGFRB, PDPK1, PLK1, PLK3, PRKAA1, PRKAA2, PRKAB1, PRKAB2, PRKACA, PRKACB, PRKACG, PRKAG1, PRKAG2, PRKAG3, PRKAR1A, PRKAR1B, PRKAR2A, PRKAR2B, PRKCA, PRKCB, PRKCD, PRKCE, PRKCG, PRKCH, PRKCI, PRKCQ, PRKCZ, PRKG1, PRKG2, PTK2, PTK2B, RAF1, RIPK1, RIPK2, RIPK3, RPS6KA1, RPS6KA2, RPS6KA3, RPS6KA6, RPS6KB1, RPS6KB2, RYK, SRC, SYK, TEC, TGFBR1, TGFBR2, TYK2, WEE1, YWHAQ, ZAP70
Drosophila melanogaster genes: Akt
Caenorhabditis elegans genes: akt-1

Name of the pathway: AKT(PKB)-Bad signaling ( IL-7 signaling(JAK1 JAK3 STAT5) )
INOH (Pathway Commons 12) IEV_0000166

Evidence (PubMed): 15996891